The biologic role of TRIM11 in lung cancer
TRIM11 overexpression promotes proliferation, migration and invasion of lung cancer cells. Xiaolin Wang, et al. J Exp Clin Cancer Res. 2016;35:100. PMC4915141, F7

Schematic representation of the biologic role of TRIM11 in lung cancer. TRIM11 may act as an oncogene lung cancer by promoting cell proliferation, migration and invasion. TRIM11 may modulate PI3K/AKT pathway

Text mining of the figure suggests these Homo sapiens genes: TRIM11, AKT1, CCND1, PCNA, CDH1
